Deciphering UV-induced DNA Damage Responses to Prevent and Treat Skin Cancer
Deciphering UV-induced DNA Damage Responses to Prevent and Treat Skin Cancer. Jihoon W. Lee, et al. Photochem Photobiol. ;96(3):478-499. PMC7651136, F7

Targeting UV-induced signaling pathways to suppress skin carcinogenesis. UV-induced DNA lesions stall DNA replication forks and activate the ATR pathway. The ATR pathway maintains genome integrity, allowing cells to survive UV-induced DNA damage but possibly with unrepaired lesions that become mutations (‘mutagenic survival’). Thus, chronic UV exposure will increase mutation burden, accumulating cancer driver mutations that may promote skin cancer development. UV-induced p53 upregulates XPC, which facilitates DNA repair and prevents metabolic alterations that drive cancer. UV-induced reactive oxygen species (ROS) activate the EGFR and p38 MAPK pathways, contributing to skin cancer development. HMGB1 released from UV-damaged keratinocytes activates the TLR4 pathway, which can drive skin cancer via inflammation and immunosuppression. Inhibiting ATR (via caffeine), ROS (via the tea polyphenol EGCG), or TLR4 (via resatorvid) has been demonstrated to prevent UV-induced skin carcinogenesis in vivo.

Automatic matches of the figure's words to Homo sapiens gene names (unchecked): CPD, ATR, XPC, EGFR, HMGB1, TLR4, IRF3
